O-Alkylglycerone (cpd12109) in ModelSEED biochemistry

formula C3H5O3R, charge 0, mass 90.0; SMILES *OCC(=O)CO

Synonyms: 1-alkyl-glycerones; O-alkylglycerones; an O-alkylglycerone

KEGG C02446; MetaCyc O-ALKYLGLYCERONE; ChEBI 17567

Consumed in:
- ATP + O-Alkylglycerone <=> ADP + H+ + O-Alkylglycerone phosphate (rxn06539, EC 2.7.1.84)
- ATP + O-Alkylglycerone <=> ADP + H+ + 1-alkyl-glycerone 3-phosphate (rxn43051, EC 2.7.1.84)